Leukotriene C4
Rattus norvegicus, Comparative Toxicogenomics Database, MeSH D017997

Leukotriene C4 results in increased expression of mRNA:
- Muc5ac (PMID 12654629)

Leukotriene C4 results in increased expression of protein:
- Muc5ac (PMID 12654629)

Interactions in context:
- ABCC2 protein affects the transport of Leukotriene C4 (PMID 15507541, 15904671, 9430713)
- ABCC2 protein modified form results in increased transport of Leukotriene C4 (PMID 15904671)
- [Calcimycin results in increased activity of and results in increased localization of ALOX5 protein] which results in increased abundance of Leukotriene C4 (PMID 9445378)
- AMBP protein results in decreased secretion of Leukotriene C4 (PMID 9579392)
- IL13 protein results in increased abundance of Leukotriene C4 (PMID 12654629)
- [IL13 protein results in increased abundance of Leukotriene C4] which results in increased secretion of MUC5AC protein (PMID 12654629)
- Leukotriene C4 binds to and results in decreased activity of MGST1 protein (PMID 9890956)
- Leukotriene C4 inhibits the reaction [Glutathione binds to and results in increased activity of MGST1 protein] (PMID 9890956)

Effects on cell and tissue processes:
- [[Tetrachlorodibenzodioxin results in increased arachidonic acid metabolic process] which results in increased leukotriene metabolic process] which results in increased abundance of Leukotriene C4, in Liver (PMID 32387183)
- 2-aminoethoxydiphenyl borate promotes the reaction [[[gold tetrachloride, acid results in increased abundance of Gold] which results in increased mast cell degranulation] which results in increased secretion of Leukotriene C4], in Basophils, Cell Line, Tumor (PMID 21376117)
- ebselen inhibits the reaction [[[gold tetrachloride, acid results in increased abundance of Gold] which results in increased mast cell degranulation] which results in increased secretion of Leukotriene C4], in Basophils, Cell Line, Tumor (PMID 21376117)
- [[gold tetrachloride, acid results in increased abundance of Gold] which results in increased mast cell degranulation] which results in increased secretion of Leukotriene C4, in Basophils, Cell Line, Tumor (PMID 21376117)
- [Tetrachlorodibenzodioxin results in increased regulation of fatty acid metabolic process] which results in decreased abundance of Leukotriene C4, in Liver (PMID 28487374)
- [Leukotriene C4 results in increased secretion of Norepinephrine] which results in increased vasoconstriction, in Intestine, Large (PMID 3360262)
- Leukotriene C4 results in increased vasoconstriction, in Intestine, Large (PMID 3360262)
- Leukotriene C4 results in increased vasoconstriction, in Heart, Blood Vessels (PMID 8411190)
